(2,3-Dihydroxybenzoyl)adenylate (cpd02494) in ModelSEED biochemistry

formula C17H17N5O10P, charge -1, mass 482.0; SMILES Nc1ncnc2c1ncn2[C@@H]1O[C@H](COP(=O)([O-])OC(=O)c2cccc(O)c2O)[C@@H](O)[C@H]1O; InChIKey ULPVJDOMCRTJSN-RVXWVPLUSA-M

Synonyms: 2,3-dihydroxybenzoyl adenylate; 2,3-dihydroxybenzoyl-5'-AMP; 2,3-dihydroxybenzoyl-AMP; 5'-O-{[(2,3-dihydroxybenzoyl)oxy]phosphinato}adenosine

KEGG C04030; MetaCyc CPD-62; ChEBI 57417; BiGG 23dhba

Formed in:
- ATP + H+ + 2,3-Dihydroxybenzoate <=> PPi + (2,3-Dihydroxybenzoyl)adenylate (rxn01093, EC 2.7.7.58)
- Enterobactin => (2,3-Dihydroxybenzoyl)adenylate + (L-Seryl)adenylate (rxn03399, EC 6.-.-.-)
Consumed in:
- 3 (2,3-Dihydroxybenzoyl)adenylate + 3 L-seryl-AMP <=> 6 AMP + 12 H+ + Enterobactin (rxn08420)
- 3 (2,3-Dihydroxybenzoyl)adenylate + 3 (L-Seryl)adenylate => 6 AMP + 9 H+ + Enterobactin (rxn13827)
- (2,3-Dihydroxybenzoyl)adenylate + VibB <=> AMP + 2,3-dihydroxybenzoate-VibB (rxn21290)
- (2,3-Dihydroxybenzoyl)adenylate + ACP <=> AMP + 2 H+ + 2,3-dihydroxybenzoate-VibB (rxn45500)
- (2,3-Dihydroxybenzoyl)adenylate + holo-[aryl-carrier protein] <=> AMP + H+ + 2,3-dihydroxybenzoyl-[aryl-carrier protein] (rxn52656)
- (2,3-Dihydroxybenzoyl)adenylate + a holo-[MxcF aryl-carrier protein] <=> AMP + H+ (rxn58124)